Caption: SEMs depicting the relationships between phylogenetic variation of two representative genes, mcrA (A) and mcrB (B), from the central methanogenesis pathway, and environmental factors, and gas production performance. Phylogenetic variation is represented by PC1 derived from unweighted UniFrac-based PCoA
Paper: Phylogenetic assembly of methanogenesis regulates methane yield in food-waste anaerobic digestion. Bo Zhao, et al. ISME J. 2026 Jan;20(1). PMC13200284, F5
Pathway figure: SEMs depicting the relationships between phylogenetic variation of two representative genes, mcrA (A) and mcrB (B), from the central methanogenesis pathway, and environmental factors, and gas production performance
